Organism: Homo sapiens
Assembly: Heterodimer

Components:
KPNA5 (Importin subunit alpha-6, UniProt O15131), 1 copy
KPNB1 (Importin subunit beta-1, UniProt Q14974), 1 copy

Evidence: biological system reconstruction evidence based on paralogy evidence used in manual assertion (ECO:0005546)
References: PMID 20818336, PMID 26173234

Complex: Importin complex, KPNA5 variant
Complex Portal accession: CPX-1063
Also called: Karyopherin complex; IMA6-IMB1 complex; Importin complex alpha6-beta1

A nuclear import complex that functions as a nuclear import receptor for proteins containing a nuclear localisation signal (NLS). Subunit KPNA5 specifically and directly binds to substrates containing either a simple or bipartite NLS motif. Docking of the importin/substrate complex to the nuclear pore complex (NPC) is mediated by KPNB1. KPNB1 binds to nucleoporin FxFG repeats and the complex is subsequently translocated through the pore by an energy requiring, RAN-dependent mechanism. At the nucleoplasmic side of the NPC, RAN-GTP (P62826) binds to KPNB1, the three components separate and KPNA5 and KPNB1 are re-exported from the nucleus to the cytoplasm where GTP is hydrolysed. The directionality of nuclear import is thought to be conferred by an asymmetric distribution of the GTP- and GDP-bound forms of RAN between the cytoplasm and nucleus.

Properties: The N-terminal importin-beta-binding (IBB) domain of the alpha chain also contains the nuclear targeting signal. The beta chain interacts with RAN via its N-terminal HEAT domains and with the IBB domain of the alpha chain via its C-terminus. It probably binds the nuclear pore complex via several of its HEAT domains.

Gene Ontology: cytosol (GO:0005829); nucleoplasm (GO:0005654); protein import into nucleus (GO:0006606); nuclear import signal receptor activity (GO:0061608); NLS-dependent protein nuclear import complex (GO:0042564)